Possible Homo sapiens genes, matched automatically to the figure's text: GSTM2, CFLAR, TNFAIP3, FAS
Possible Mus musculus genes, matched automatically to the figure's text: Gstm2, Cflar, Tnfaip3, Fasl, Fas

Caption: Drugs targeting the apoptosis signaling in NASH. Inflammatory cytokines stimulate hepatocyte apoptosis through different pathways such as TRAIL signaling, Fas signaling and TNFα signaling pathway. TRAIL is a member of the TNF superfamily that can lead to the induction of apoptosis in tumors or infected cells. The Fas receptor induces an apoptotic signal by binding to FasL expressed on the surface of other cells. TNFα is a classical cytokine and its signaling pathway had been well investigated. Antagonists and inhibitors at different trial stages are as indicated. Drugs at different clinical stages are indicated in different colors. Created with BioRender. TRAIL tumor necrosis factor-related apoptosis-inducing ligand, Fas fatty acid synthetase, FADD Fas-associated with death domain protein, FasL Fas ligand, TNFα tumor necrosis factor-alpha, TNFR TNF receptor, TRAF2 TNF receptor-associated factor-2, ASK1 apoptosis signal-regulated kinase 1, JNK c-Jun N-terminal kinase, GSTM2 glutathione s-transferase mu 2, CFLAR caspase 8 and FADD-like apoptosis regulator, TNFAIP3 tumor necrosis factor-alpha-induced protein 3
Paper: Targeted therapeutics and novel signaling pathways in non-alcohol-associated fatty liver/steatohepatitis (NAFL/NASH). Xiaohan Xu, et al. Signal Transduct Target Ther. 2022;7:287. PMC9376100, F4
Pathway figure: Targeted therapeutics and novel signaling pathways in non-alcohol-associated fatty liver/steatohepatitis (NAFL/NASH)
